Curated chemical-gene interactions, Comparative Toxicogenomics Database
Organism: Bos taurus

The compound results in decreased activity of protein:
- ACHE (PMID 235931)

Interactions in context:
- [[Protons results in decreased degradation of the compound] which results in decreased chemical synthesis of Dichlorvos] which results in increased activity of ACHE protein (PMID 235931)

Compound: Trichlorfon (MeSH D014236)
